Reaction: H(+) (MNXM1) + abieta-7,13-dien-18-ol (MNXM731892) + O2 (MNXM735438) + NADPH (MNXM738702) = abieta-7,13-dien-18-al (MNXM490943) + NADP(+) (MNXM5) + 2 H2O (WATER)
Mass and charge balanced.
Compounds:
- H(+) (MNXM1; mnx:PROTON), H, charge 1, SMILES [H+]
- abieta-7,13-dien-18-ol (MNXM731892; chebi:29510), C20H32O, charge 0, SMILES CC(C)C1=CC2=CC[C@H]3[C@](C)(CO)CCC[C@]3(C)[C@H]2CC1
- O2 (MNXM735438; chebi:15379), O2, charge 0, SMILES O=O
- NADPH (MNXM738702; chebi:57783), C21H26N7O17P3, charge -4, SMILES NC(=O)C1=CN([C@@H]2O[C@H](COP(=O)([O-])OP(=O)([O-])OC[C@H]3O[C@@H](N4C=NC5=C4N=CN=C5N)[C@H](OP(=O)([O-])[O-])[C@@H]3O)[C@@H](O)[C@H]2O)C=CC1
- abieta-7,13-dien-18-al (MNXM490943; chebi:29509), C20H30O, charge 0, SMILES CC(C)C1=CC2=CC[C@@H]3[C@](C)(CCC[C@@]3(C)C=O)[C@H]2CC1
- NADP(+) (MNXM5; chebi:58349), C21H25N7O17P3, charge -3, SMILES NC(=O)C1=CC=C[N+]([C@@H]2O[C@H](COP(=O)([O-])OP(=O)([O-])OC[C@H]3O[C@@H](N4C=NC5=C4N=CN=C5N)[C@H](OP(=O)([O-])[O-])[C@@H]3O)[C@@H](O)[C@H]2O)=C1
- H2O (WATER; mnx:WATER), H2O, charge 0, SMILES [H]O[H]

The same reaction in each source database:
- SABIO-RK: H+ + NADPH + O2 + Abietadienol = 2 H2O + NADP+ + Abietadienal
- ModelSEED: NADPH + O2 + H+ + Abietol = 2 H2O + NADP + Abietal

Names: Abietadienol,NADPH:oxygen oxidoreductase (18-hydroxylating); abieta-7,13-dien-18-ol hydroxylase
EC numbers: 1.14.14.145 (abieta-7,13-dien-18-ol hydroxylase)
Source identifiers: SABIO-RK 12872, ModelSEED rxn39689
MetaNetX MNXR149538
